FRK: pathway-derived functional interactions
Reactome functional interaction network. Organism: Homo sapiens.

FRK is functionally linked, without direction, to [same complex, shared input] PTEN.